MNXR187627: reaction in the MetaNetX namespace

Reaction: H(+) + (6)-[1,1-(5-adenosylyl-alpha-D-ribose-1,2-di-O-yl)ethyl]-L-lysine residue + H2O = Protein-L-lysine + 2''-O-acetyl-ADP-D-ribose
Mass and charge balanced.
Compounds:
- H(+) (MNXM1; mnx:PROTON), H, charge 1, SMILES [H+]
- (6)-[1,1-(5-adenosylyl-alpha-D-ribose-1,2-di-O-yl)ethyl]-L-lysine residue (MNXM743090; chebi:143536), C23H34N7O15P2*2, charge -1, SMILES [*]N[C@@H](CCCC[NH2+]C1(C)O[C@H]2O[C@H](COP(=O)([O-])OP(=O)([O-])OC[C@H]3O[C@@H](N4C=NC5=C4N=CN=C5N)[C@H](O)[C@@H]3O)[C@@H](O)[C@H]2O1)C([*])=O
- H2O (WATER; mnx:WATER), H2O, charge 0, SMILES [H]O[H]
- Protein-L-lysine (MNXM680858; seedM:cpd27940), C6H14N2O*2, charge 2, SMILES [*][NH2+][C@@H](CCCC[NH3+])C([*])=O
- 2''-O-acetyl-ADP-D-ribose (MNXM732228; chebi:83767), C17H23N5O15P2, charge -2, SMILES CC(=O)O[C@H]1C(O)O[C@H](COP(=O)([O-])OP(=O)([O-])OC[C@H]2O[C@@H](N3C=NC4=C(N)N=CN=C43)[C@H](O)[C@@H]2O)[C@H]1O

The same reaction in each source database:
- ModelSEED rxn47774: H2O + a [protein]-N6-[1,1-(5-adenosylyl-alpha-D-ribose-1,2-di-O-yl)ethyl]-L-lysine = Protein-L-lysine + O-Acetyl-ADP-ribose
